A biochemical reaction

[Equation]
(S,S)-Tartaric acid <=> Oxaloacetate + H2O

[Compounds]
H2O (C00001, H2O)
Oxaloacetate (C00036, C4H4O5)
(S,S)-Tartaric acid (C02107, C4H6O6)

[Substrate-product pairs]
Oxaloacetate / (S,S)-Tartaric acid (RC01382)

The reaction described above: (S,S)-tartrate hydro-lyase (oxaloacetate-forming)
KEGG reaction R00340

[Enzymes]
D(-)-tartrate dehydratase (EC 4.2.1.81)

[Cross-references]
RHEA: 18292
